Gjc1 (MGI:MGI:95718)
GO-CAM causal activity model. Organism: Mus musculus.

Annotated activities:
- Gjc1 acts causally upstream of or within chemical synaptic transmission [mutant phenotype: PMID 15659592]
- Gjc1 acts causally upstream of or within cell-cell signaling [mutant phenotype: PMID 15659592]
- Gjc1 acts causally upstream of or within cardiac muscle tissue development (results in development of heart) [mutant phenotype: PMID 14681043]
- Gjc1 acts causally upstream of or within vasculogenesis [mutant phenotype: PMID 10976050]
- Gjc1 acts causally upstream of or within cell development (occurs in heart; occurs in cardiac muscle cell) [mutant phenotype: PMID 14681043]
- Gjc1 acts causally upstream of or within visual perception [mutant phenotype: PMID 15659592]
- Gjc1 acts causally upstream of or within heart development (results in development of heart) [mutant phenotype: PMID 14681043]
- Gjc1 has monoatomic ion channel activity [genetic interaction: PMID 15879306]
Other statements:
- Gjc1 (located in gap junction (part of ventricle cardiac muscle; part of cardiac muscle cell)) [direct assay: PMID 11922902]
- Gjc1 (part of connexin complex) [genetic interaction: PMID 15879306]